lenvatinib
Danio rerio, Comparative Toxicogenomics Database, MeSH C531958

Lenvatinib results in decreased expression of mRNA:
- axin2, casp3a, ctnnb1, lef1, lpla, mdm2, pdhb, prox1a, tp53 (PMID 34534561)

Lenvatinib results in increased expression of mRNA:
- cp, prl, TNF (PMID 34534561)

Lenvatinib results in increased activity of protein:
- cat (PMID 34534561)

Lenvatinib affects the activity of protein:
- g6pd (PMID 34534561)

Interactions in context:
- astaxanthine inhibits the reaction [lenvatinib results in increased activity of CAT protein] (PMID 34534561)

Effects on cell and tissue processes:
- lenvatinib results in decreased angiogenesis, in Embryo, Nonmammalian, Blood Vessels (PMID 35830948)
- lenvatinib results in decreased angiogenesis, in Embryo, Nonmammalian, Retina, Blood Vessels (PMID 35830948)
- lenvatinib affects cholesterol metabolic process, in Liver (PMID 34534561)
- [lenvatinib affects cholesterol metabolic process] which results in increased abundance of Cholesterol, in Liver (PMID 34534561)
- 2-amino-4-(3,4-(methylenedioxy)benzylamino)-6-(3-methoxyphenyl)pyrimidine inhibits the reaction [[lenvatinib affects embryo development] which affects liver development], in Embryo, Nonmammalian, Liver (PMID 34534561)
- astaxanthine inhibits the reaction [[lenvatinib affects embryo development] which affects liver development], in Embryo, Nonmammalian, Liver (PMID 34534561)
- lenvatinib affects embryo development, in Embryo, Nonmammalian (PMID 34534561)
- [lenvatinib affects embryo development] which affects heart development, in Embryo, Nonmammalian, Heart (PMID 34534561)
- [lenvatinib affects embryo development] which affects liver development, in Embryo, Nonmammalian, Liver (PMID 34534561)
- [lenvatinib affects embryo development] which affects regulation of heart rate, in Embryo, Nonmammalian, Heart (PMID 34534561)
- [lenvatinib affects embryo development] which affects regulation of vitellogenesis, in Embryo, Nonmammalian, Egg Yolk (PMID 34534561)
- [lenvatinib affects embryo development] which affects swim bladder development, in Embryo, Nonmammalian, Air Sacs (PMID 34534561)
- lenvatinib results in decreased hepatocyte proliferation, in Hepatocytes (PMID 34534561)
- lenvatinib affects lactate dehydrogenase activity, in Liver (PMID 34534561)
- lenvatinib affects larval development, in Embryo, Nonmammalian (PMID 37335823)
- lenvatinib results in decreased L-glutamate oxidase activity, in Liver (PMID 34534561)
- astaxanthine inhibits the reaction [[lenvatinib affects lipid catabolic process] which results in increased abundance of Malondialdehyde], in Liver (PMID 34534561)
- lenvatinib affects lipid catabolic process, in Liver (PMID 34534561)
- [lenvatinib affects lipid catabolic process] which results in increased abundance of Malondialdehyde, in Liver (PMID 34534561)
- astaxanthine inhibits the reaction [[lenvatinib affects reactive oxygen species metabolic process] which results in increased abundance of Reactive Oxygen Species], in Liver (PMID 34534561)
- lenvatinib affects reactive oxygen species metabolic process, in Liver (PMID 34534561)
- [lenvatinib affects reactive oxygen species metabolic process] which results in increased abundance of Reactive Oxygen Species, in Liver (PMID 34534561)
- astaxanthine inhibits the reaction [lenvatinib results in increased superoxide dismutase activity], in Liver (PMID 34534561)
- lenvatinib results in increased superoxide dismutase activity, in Liver (PMID 34534561)
- lenvatinib affects triglyceride metabolic process, in Liver (PMID 34534561)
- [lenvatinib affects triglyceride metabolic process] which results in decreased abundance of Triglycerides, in Liver (PMID 34534561)
- lenvatinib results in increased vacuole organization, in Liver (PMID 34534561)
